MNXR149233: R05508

Reaction: acetyl-CoA + (S)-lactate = acetate + (S)-lactoyl-CoA
Mass and charge balanced.
Compounds:
- acetyl-CoA (MNXM1104266; chebi:57288), C23H34N7O17P3S, charge -4, SMILES CC(=O)SCCNC(=O)CCNC(=O)[C@H](O)C(C)(C)COP(=O)([O-])OP(=O)([O-])OC[C@H]1O[C@@H](N2C=NC3=C2N=CN=C3N)[C@H](O)[C@@H]1OP(=O)([O-])[O-]
- (S)-lactate (MNXM1371363; chebi:16651), C3H5O3, charge -1, SMILES C[C@H](O)C(=O)[O-]
- acetate (MNXM26; chebi:30089), C2H3O2, charge -1, SMILES CC(=O)[O-]
- (S)-lactoyl-CoA (MNXM726795; chebi:231528), C24H36N7O18P3S, charge -4, SMILES C[C@H](O)C(=O)SCCNC(=O)CCNC(=O)[C@H](O)C(C)(C)COP(=O)([O-])OP(=O)([O-])OC[C@H]1O[C@@H](N2C=NC3=C2N=CN=C3N)[C@H](O)[C@@H]1OP(=O)([O-])[O-]
EC numbers: 2.8.3.1 (propionate CoA-transferase)

The same reaction in each source database:
- MetaCyc RXN-15724: acetyl-CoA + (S)-lactate <=> acetate + (S)-lactoyl-CoA
- ModelSEED rxn03798 (R05508): Acetate + Lactoyl-CoA = Acetyl-CoA + L-Lactate
